Organism: Homo sapiens

Regulation collected from pathway and interaction resources:
- ARNT (Aryl hydrocarbon receptor nuclear translocator) activates [this gene product] [ACSN, Wang; PMID 10403805, 11566883, 12080085, 12829734, 13130303, 15451019, 16716598, 16887934, 1823643, 7539918, 8943284, 9159130, 9278421, 9588211, 9746763]
- HIF1A (Hypoxia-inducible factor 1-alpha) activates [this gene product] [ACSN, Wang; PMID 10403805, 11566883, 12080085, 12829734, 13130303, 15451019, 16716598, 16887934, 1823643, 7539918, 8943284, 9159130, 9278421, 9588211, 9746763]
- ECE1 (Endothelin-converting enzyme 1) activates [this gene product] [HPRD, HPRD-phos, Wang; PMID 9595387, 10438732, 10620363]
- FOS (Protein c-Fos) activates [this gene product] [ACSN, Wang; PMID 16716598, 9588211]
- ARNT+HIF1A complex activates [this gene product] [SPIKE; PMID 14517667]
- CMA1 (Chymase) activates [this gene product] [HPRD, SIGNOR; PMID 9257865]
- GAPDH (Glyceraldehyde-3-phosphate dehydrogenase) inhibits [this gene product] [SPIKE; PMID 18809573]
- NPPC (C-type natriuretic peptide) inhibits [this gene product] [SPIKE, Wang; PMID 16713569]
- Signalling regulators without a cited paper, each activates [this gene product]: AVP, BMP7, CHGA, COPS5, CREB1, CREBBP, EP300, GATA2, HGF, IRF1, JUN, LEP, NFATC1, OSM, PHGDH, PPARA, TGFB1, TNF [Wang]; MMP2, MMP9 [KEGG]
- Signalling regulators without a cited paper, each inhibits [this gene product]: NOX1, NPPA, VEGFA [Wang]
- FOSB+JUN complex induces transcription of [this gene product] [ExTRI, NTNU.Curated, TFactS, TRRUST; PMID 11097113, 11810204, 12208352, 12388107, 12764024, 15785094, 16357303, 16740983, 17324434, 18579320, 18954524, 1918021, 20952681, 21239258, 23018104, 23523690, 7623817, 9494073, 9809984]
- FOSB+JUNB complex induces transcription of [this gene product] [ExTRI, NTNU.Curated, TFactS, TRRUST; PMID 11097113, 11810204, 12208352, 12388107, 12764024, 15785094, 16357303, 16740983, 17324434, 18579320, 18954524, 1918021, 20952681, 21239258, 23018104, 23523690, 7623817, 9494073, 9809984]
- FOSB+JUND complex induces transcription of [this gene product] [ExTRI, NTNU.Curated, TFactS, TRRUST; PMID 11097113, 11810204, 12208352, 12388107, 12764024, 15785094, 16357303, 16740983, 17324434, 18579320, 18954524, 1918021, 20952681, 21239258, 23018104, 23523690, 7623817, 9494073, 9809984]
- FOSL1+JUN complex induces transcription of [this gene product] [ExTRI, NTNU.Curated, TFactS, TRRUST; PMID 11097113, 11810204, 12208352, 12388107, 12764024, 15785094, 16357303, 16740983, 17324434, 18579320, 18954524, 1918021, 20952681, 21239258, 23018104, 23523690, 7623817, 9494073, 9809984]
- FOSL1+JUNB complex induces transcription of [this gene product] [ExTRI, NTNU.Curated, TFactS, TRRUST; PMID 11097113, 11810204, 12208352, 12388107, 12764024, 15785094, 16357303, 16740983, 17324434, 18579320, 18954524, 1918021, 20952681, 21239258, 23018104, 23523690, 7623817, 9494073, 9809984]
- FOSL1+JUND complex induces transcription of [this gene product] [ExTRI, NTNU.Curated, TFactS, TRRUST; PMID 11097113, 11810204, 12208352, 12388107, 12764024, 15785094, 16357303, 16740983, 17324434, 18579320, 18954524, 1918021, 20952681, 21239258, 23018104, 23523690, 7623817, 9494073, 9809984]
- FOSL2+JUN complex induces transcription of [this gene product] [ExTRI, NTNU.Curated, TFactS, TRRUST; PMID 11097113, 11810204, 12208352, 12388107, 12764024, 15785094, 16357303, 16740983, 17324434, 18579320, 18954524, 1918021, 20952681, 21239258, 23018104, 23523690, 7623817, 9494073, 9809984]
- FOSL2+JUNB complex induces transcription of [this gene product] [ExTRI, NTNU.Curated, TFactS, TRRUST; PMID 11097113, 11810204, 12208352, 12388107, 12764024, 15785094, 16357303, 16740983, 17324434, 18579320, 18954524, 1918021, 20952681, 21239258, 23018104, 23523690, 7623817, 9494073, 9809984]
- FOSL2+JUND complex induces transcription of [this gene product] [ExTRI, NTNU.Curated, TFactS, TRRUST; PMID 11097113, 11810204, 12208352, 12388107, 12764024, 15785094, 16357303, 16740983, 17324434, 18579320, 18954524, 1918021, 20952681, 21239258, 23018104, 23523690, 7623817, 9494073, 9809984]
- FOS+JUN complex induces transcription of [this gene product] [ExTRI, NTNU.Curated, TFactS, TRRUST; PMID 11097113, 11810204, 12208352, 12388107, 12764024, 15785094, 16357303, 16740983, 17324434, 18579320, 18954524, 1918021, 20952681, 21239258, 23018104, 23523690, 7623817, 9494073, 9809984]
- FOS+JUNB complex induces transcription of [this gene product] [ExTRI, NTNU.Curated, TFactS, TRRUST; PMID 11097113, 11810204, 12208352, 12388107, 12764024, 15785094, 16357303, 16740983, 17324434, 18579320, 18954524, 1918021, 20952681, 21239258, 23018104, 23523690, 7623817, 9494073, 9809984]
- FOS+JUND complex induces transcription of [this gene product] [ExTRI, NTNU.Curated, TFactS, TRRUST; PMID 11097113, 11810204, 12208352, 12388107, 12764024, 15785094, 16357303, 16740983, 17324434, 18579320, 18954524, 1918021, 20952681, 21239258, 23018104, 23523690, 7623817, 9494073, 9809984]
- JUN complex induces transcription of [this gene product] [ExTRI, NTNU.Curated, TFactS, TRRUST; PMID 11097113, 11810204, 12208352, 12388107, 12764024, 15785094, 16357303, 16740983, 17324434, 18579320, 18954524, 1918021, 20952681, 21239258, 23018104, 23523690, 7623817, 9494073, 9809984]
- JUNB complex induces transcription of [this gene product] [ExTRI, NTNU.Curated, TFactS, TRRUST; PMID 11097113, 11810204, 12208352, 12388107, 12764024, 15785094, 16357303, 16740983, 17324434, 18579320, 18954524, 1918021, 20952681, 21239258, 23018104, 23523690, 7623817, 9494073, 9809984]
- JUNB+JUND complex induces transcription of [this gene product] [ExTRI, NTNU.Curated, TFactS, TRRUST; PMID 11097113, 11810204, 12208352, 12388107, 12764024, 15785094, 16357303, 16740983, 17324434, 18579320, 18954524, 1918021, 20952681, 21239258, 23018104, 23523690, 7623817, 9494073, 9809984]
- JUND complex induces transcription of [this gene product] [ExTRI, NTNU.Curated, TFactS, TRRUST; PMID 11097113, 11810204, 12208352, 12388107, 12764024, 15785094, 16357303, 16740983, 17324434, 18579320, 18954524, 1918021, 20952681, 21239258, 23018104, 23523690, 7623817, 9494073, 9809984]
- JUN+JUNB complex induces transcription of [this gene product] [ExTRI, NTNU.Curated, TFactS, TRRUST; PMID 11097113, 11810204, 12208352, 12388107, 12764024, 15785094, 16357303, 16740983, 17324434, 18579320, 18954524, 1918021, 20952681, 21239258, 23018104, 23523690, 7623817, 9494073, 9809984]
- JUN+JUND complex induces transcription of [this gene product] [ExTRI, NTNU.Curated, TFactS, TRRUST; PMID 11097113, 11810204, 12208352, 12388107, 12764024, 15785094, 16357303, 16740983, 17324434, 18579320, 18954524, 1918021, 20952681, 21239258, 23018104, 23523690, 7623817, 9494073, 9809984]
- GATA4 (Transcription factor GATA-4) induces transcription of [this gene product] [ExTRI, GEREDB, NTNU.Curated; PMID 10788492, 11435416, 11739382, 12724418, 18252717, 19546173]
- HIF1A (Hypoxia-inducible factor 1-alpha) induces transcription of [this gene product] [ExTRI, KEGG, RegNetwork, TFe, TRED, TRRUST, DoRothEA confidence A; PMID 11278891, 11352889, 12023962, 17431122, 18411415, 19783678]
- JUN (Transcription factor Jun) induces transcription of [this gene product] [ENCODE-distal, ENCODE-proximal, ExTRI, KEGG, RegNetwork, TFactS, TRED, TRRUST, DoRothEA confidence A; PMID 12208352, 16740983, 1918021, 21216243, 21239258, 22301113]
- NFKB1 complex induces transcription of [this gene product] [DoRothEA-A, ExTRI, HTRI, NTNU.Curated, TRRUST; PMID 10969841, 11928721, 15320849, 17197385, 18226221, 21334436]
- NFKB1+NFKB2 complex induces transcription of [this gene product] [DoRothEA-A, ExTRI, HTRI, NTNU.Curated, TRRUST; PMID 10969841, 11928721, 15320849, 17197385, 18226221, 21334436]
- NFKB1+REL complex induces transcription of [this gene product] [DoRothEA-A, ExTRI, HTRI, NTNU.Curated, TRRUST; PMID 10969841, 11928721, 15320849, 17197385, 18226221, 21334436]
- NFKB1+RELA complex induces transcription of [this gene product] [DoRothEA-A, ExTRI, HTRI, NTNU.Curated, TRRUST; PMID 10969841, 11928721, 15320849, 17197385, 18226221, 21334436]
- NFKB1+RELB complex induces transcription of [this gene product] [DoRothEA-A, ExTRI, HTRI, NTNU.Curated, TRRUST; PMID 10969841, 11928721, 15320849, 17197385, 18226221, 21334436]
- NFKB2 complex induces transcription of [this gene product] [DoRothEA-A, ExTRI, HTRI, NTNU.Curated, TRRUST; PMID 10969841, 11928721, 15320849, 17197385, 18226221, 21334436]
- NFKB2+REL complex induces transcription of [this gene product] [DoRothEA-A, ExTRI, HTRI, NTNU.Curated, TRRUST; PMID 10969841, 11928721, 15320849, 17197385, 18226221, 21334436]
- NFKB2+RELA complex induces transcription of [this gene product] [DoRothEA-A, ExTRI, HTRI, NTNU.Curated, TRRUST; PMID 10969841, 11928721, 15320849, 17197385, 18226221, 21334436]
- NFKB2+RELB complex induces transcription of [this gene product] [DoRothEA-A, ExTRI, HTRI, NTNU.Curated, TRRUST; PMID 10969841, 11928721, 15320849, 17197385, 18226221, 21334436]
- REL complex induces transcription of [this gene product] [DoRothEA-A, ExTRI, HTRI, NTNU.Curated, TRRUST; PMID 10969841, 11928721, 15320849, 17197385, 18226221, 21334436]
- RELA complex induces transcription of [this gene product] [DoRothEA-A, ExTRI, HTRI, NTNU.Curated, TRRUST; PMID 10969841, 11928721, 15320849, 17197385, 18226221, 21334436]
- RELA+RELB complex induces transcription of [this gene product] [DoRothEA-A, ExTRI, HTRI, NTNU.Curated, TRRUST; PMID 10969841, 11928721, 15320849, 17197385, 18226221, 21334436]
- RELB complex induces transcription of [this gene product] [DoRothEA-A, ExTRI, HTRI, NTNU.Curated, TRRUST; PMID 10969841, 11928721, 15320849, 17197385, 18226221, 21334436]
- REL+RELA complex induces transcription of [this gene product] [DoRothEA-A, ExTRI, HTRI, NTNU.Curated, TRRUST; PMID 10969841, 11928721, 15320849, 17197385, 18226221, 21334436]
- REL+RELB complex induces transcription of [this gene product] [DoRothEA-A, ExTRI, HTRI, NTNU.Curated, TRRUST; PMID 10969841, 11928721, 15320849, 17197385, 18226221, 21334436]
- GATA2 (Endothelial transcription factor GATA-2) induces transcription of [this gene product] [ENCODE-distal, ENCODE-proximal, ExTRI, HOCOMOCO, NTNU.Curated, PAZAR, DoRothEA confidence C; PMID 11278891, 1370462, 21533184, 7623817, 9809984]
- PPARA (Peroxisome proliferator-activated receptor alpha) represses transcription of [this gene product] [ExTRI, GEREDB, NTNU.Curated, RegNetwork, TRED, DoRothEA confidence D; PMID 10473669, 11007963, 12193105, 12524223, 17105827]
- SMAD3 (SMAD family member 3) induces transcription of [this gene product] [ExTRI, NTNU.Curated, ReMap, RegNetwork, TFactS, TRED, DoRothEA confidence A; PMID 15838328, 16740983, 17376964, 22301113]
- RELA (Transcription factor p65) induces transcription of [this gene product] [DoRothEA-A, ExTRI, HTRI, HTRIdb, KEGG, NTNU.Curated, TRRUST, DoRothEA confidence A; PMID 10969841, 18226221, 21334436]
- VEZF1 (Vascular endothelial zinc finger 1) induces transcription of [this gene product] [ExTRI, GOA, NTNU.Curated, SIGNOR; PMID 11504723, 14966113, 18201727]
- CTNNB1 (Catenin beta-1) induces transcription of [this gene product] [Pavlidis2021, TFactS; PMID 15558022, 16291872]
- FOS (Protein c-Fos) induces transcription of [this gene product] [ENCODE-distal, ExTRI, KEGG, NTNU.Curated; PMID 1918021, 21239258]
- FOXO1 (Forkhead box protein O1) induces transcription of [this gene product] [ExTRI, GEREDB, NTNU.Curated, Pavlidis2021, TRRUST, DoRothEA confidence D; PMID 18718910, 19887561]
- NFATC3 (Nuclear factor of activated T-cells, cytoplasmic 3) induces transcription of [this gene product] [ExTRI, NTNU.Curated; PMID 20647310, 24291639]
- NR1H4 (Bile acid receptor) represses transcription of [this gene product] [ExTRI, GEREDB, TRRUST, DoRothEA confidence D; PMID 16357303, 18006476]
- TCF7L2 (Transcription factor 7-like 2) induces transcription of [this gene product] [NTNU.Curated, Pavlidis2021, TFactS, DoRothEA confidence D; PMID 15558022, 16291872]
- ATF4 (Cyclic AMP-dependent transcription factor ATF-4) induces transcription of [this gene product] [ExTRI, NTNU.Curated; PMID 23441162]
- CEBPA (CCAAT/enhancer-binding protein alpha) represses transcription of [this gene product] [GEREDB, PAZAR, RegNetwork, TRED, DoRothEA confidence A; PMID 12067903]
- CEBPG (CCAAT/enhancer-binding protein gamma) induces transcription of [this gene product] [ExTRI, NTNU.Curated; PMID 11097113]
- CREB1 (Cyclic AMP-responsive element-binding protein 1) induces transcription of [this gene product] [TFactS; PMID 14973073]
- E2F4 (Transcription factor E2F4) regulates transcription of [this gene product] [HTRIdb; PMID 17531812]
- EPAS1 (Endothelial PAS domain-containing protein 1) regulates transcription of [this gene product] [PAZAR; PMID 20061373]
- GATA1 (Erythroid transcription factor) induces transcription of [this gene product] [ExTRI, NTNU.Curated; PMID 2388628]
- GATA3 (Trans-acting T-cell-specific transcription factor GATA-3) induces transcription of [this gene product] [DoRothEA-A, ENCODE-proximal, HTRI, HTRIdb, PAZAR, DoRothEA confidence A; PMID 19559773]
- HIF3A (Hypoxia-inducible factor 3-alpha) represses transcription of [this gene product] [ExTRI, NTNU.Curated; PMID 18070924]
- KLF4 (Krueppel-like factor 4) induces transcription of [this gene product] [ExTRI, NTNU.Curated; PMID 23451207]
- NFATC1 (Nuclear factor of activated T-cells, cytoplasmic 1) induces transcription of [this gene product] [ExTRI, NTNU.Curated; PMID 11435416]
- NFKB1 (Nuclear factor NF-kappa-B p105 subunit) induces transcription of [this gene product] [KEGG, RegNetwork, TRED, TRRUST, DoRothEA confidence A; PMID 21334436]
- NR1H3 (Oxysterols receptor LXR-alpha) represses transcription of [this gene product] [ExTRI, NTNU.Curated; PMID 23018104]
- NR1I3 (Nuclear receptor subfamily 1 group I member 3) induces transcription of [this gene product] [ExTRI, NTNU.Curated; PMID 12631065]
- NR3C1 (Glucocorticoid receptor) induces transcription of [this gene product] [ExTRI, NTNU.Curated; PMID 19638349]
- NR3C2 (Mineralocorticoid receptor) induces transcription of [this gene product] [ExTRI, NTNU.Curated; PMID 19638349]
- RARA (Retinoic acid receptor alpha) represses transcription of [this gene product] [ExTRI, NTNU.Curated; PMID 11730831]
- SRF (Serum response factor) induces transcription of [this gene product] [ExTRI, NTNU.Curated; PMID 23625963]
- STAT1 (Signal transducer and activator of transcription 1-alpha/beta) induces transcription of [this gene product] [ENCODE-distal, ExTRI, PAZAR, TRRUST, DoRothEA confidence A; PMID 20217138]
- TP53 (Cellular tumor antigen p53) induces transcription of [this gene product] [ExTRI, NTNU.Curated; PMID 20947822]
- hsa-miR-1-3p targets the mRNA of [this gene product] [miRTarBase; PMID 22963810, 25394359, 28042875, 28493075]
- hsa-let-7a targets the mRNA of [this gene product] [miRTarBase; PMID 33314303]
- hsa-let-7b-5p targets the mRNA of [this gene product] [miRTarBase; PMID 33314303]
- hsa-let-7f-5p targets the mRNA of [this gene product] [miRTarBase; PMID 33314303]
- hsa-miR-125a targets the mRNA of [this gene product] [miRTarBase; PMID 27106952]
- hsa-miR-130a targets the mRNA of [this gene product] [miRTarBase; PMID 33314303]
- hsa-miR-130b-3p targets the mRNA of [this gene product] [miRTarBase; PMID 33314303]
- hsa-miR-155-5p targets the mRNA of [this gene product] [miRTarBase; PMID 19783678]
- hsa-miR-199a-5p targets the mRNA of [this gene product] [miRTarBase; PMID 19783678]
- hsa-miR-98 targets the mRNA of [this gene product] [miRTarBase; PMID 26098770]
- Small molecules without a cited paper, each acts on [this gene product]: 2733526, 31703, 6918011 [CancerDrugsDB]
- Cleavage at Arg52 by ECE1 [HPRD; PMID 9595387]
- Cleavage at Tyr83 by CMA1 [SIGNOR; PMID 9257865]
- Cleavage at Arg92 by ECE1 [HPRD; PMID 9595387]
- Binding partners, no direction known: ADM [HPRD, SPIKE; PMID 11410113, 16713569]; BAG6 [HPRD, SPIKE; PMID 16169070, 16713569]; COPS6 [HPRD, SPIKE; PMID 16169070, 16713569]; [this gene product] [HINT, Lit-BM-17; PMID 15568807, 30605125]; UBQLN4 [HPRD, SPIKE; PMID 16713569]

Intercellular roles and location: extracellular, intracellular, ligand, secreted

Target: EDN1
Identifier: P05305
Protein name: Endothelin-1